# 2-trans,6-trans-farnesyl-diphosphate diphosphate-lyase (germacrene-A-forming)
KEGG reaction R07649

## Equation
trans,trans-Farnesyl diphosphate <=> (+)-Germacrene A + Diphosphate

## Compounds
Diphosphate (C00013, H4P2O7)
trans,trans-Farnesyl diphosphate (C00448, C15H28O7P2)
(+)-Germacrene A (C16141, C15H24)

## Substrate-product pairs
trans,trans-Farnesyl diphosphate / (+)-Germacrene A (RC02586)

## Pathways
Sesquiterpenoid and triterpenoid biosynthesis (map00909)
Biosynthesis of secondary metabolites (map01110)

## Enzymes
germacrene-A synthase (EC 4.2.3.23)

## Orthologs
germacrene-A synthase (GAS, K14179)
alpha-muurolene/germacrene-A/gamma-muurolene/(+)-delta-cadinol synthase (COP3, K21927)

## Cross-references
RHEA: 12519
